Reaction: H2O + Tryptamine 5'-hypoxanthosine phosphoramidate <-> Tryptamine + Hypoxanthosine monophosphate (SABIO-RK)

Escherichia coli: Hydrolases (EC 3), hinT (P0ACE7). Source: Phosphoramidate pronucleotides: a comparison of the phosphoramidase substrate specificity of human and Escherichia coli histidine triad nucleotide binding proteins (PMID 17217311).
  Tryptamine 5'-hypoxanthosine phosphoramidate + H2O => Hypoxanthosine monophosphate + Tryptamine; rate law Michaelis-Menten; recombinant; pH 7.2, 25 °C; kcat 4.2 ± 0.1 s^-1, kcat/Km(Tryptamine 5'-hypoxanthosine phosphoramidate) 3.1e+05 ± 4e+04 M^-1 s^-1, concentration(Tryptamine 5'-hypoxanthosine phosphoramidate) 5e-09 to 5e-05 M, Km(Tryptamine 5'-hypoxanthosine phosphoramidate) 1.4e-05 ± 1e-06 M
Homo sapiens: Hydrolases (EC 3), HINT1 (P49773). Source: Phosphoramidate pronucleotides: a comparison of the phosphoramidase substrate specificity of human and Escherichia coli histidine triad nucleotide binding proteins (PMID 17217311).
  H2O + Tryptamine 5'-hypoxanthosine phosphoramidate => Tryptamine + Hypoxanthosine monophosphate; tissue CEM cell; rate law Michaelis-Menten; recombinant; pH 7.2, 25 °C; Km(Tryptamine 5'-hypoxanthosine phosphoramidate) 7.1e-07 ± 3e-08 M, kcat 2.6 ± 0.04 s^-1, kcat/Km(Tryptamine 5'-hypoxanthosine phosphoramidate) 3.7e+06 ± 3e+05 M^-1 s^-1, concentration(Tryptamine 5'-hypoxanthosine phosphoramidate) 5e-09 to 2e-06 M
Homo sapiens: Hydrolases (EC 3), HINT3 (Q9NQE9). Source: Evidence that human histidine triad nucleotide binding protein 3 (Hint3) is a distinct branch of the histidine triad (HIT) superfamily (PMID 17870088).
  H2O + Tryptamine 5'-hypoxanthosine phosphoramidate => Tryptamine + Hypoxanthosine monophosphate; rate law Michaelis-Menten; recombinant; pH 7.2, 25 °C; Km(Tryptamine 5'-hypoxanthosine phosphoramidate) 5.8e-05 ± 8e-06 M, kcat 0.33 ± 0.03 s^-1, kcat/Km(Tryptamine 5'-hypoxanthosine phosphoramidate) 5700 ± 1300 M^-1 s^-1, concentration(Tryptamine 5'-hypoxanthosine phosphoramidate) 1e-05 to 5e-05 M
  H2O + Tryptamine 5'-hypoxanthosine phosphoramidate => Hypoxanthosine monophosphate + Tryptamine; rate law Michaelis-Menten; recombinant; pH 7.2, 25 °C; kcat/Km(Tryptamine 5'-hypoxanthosine phosphoramidate) 1.1e+04 ± 1000 M^-1 s^-1, Km(Tryptamine 5'-hypoxanthosine phosphoramidate) 3.2e-05 ± 2e-06 M, concentration(Tryptamine 5'-hypoxanthosine phosphoramidate) 1e-05 to 5e-05 M, kcat 0.36 ± 0.01 s^-1